# F1-ATP synthase - IF1 (inhibitor protein) complex, mitochondrial

Organism: Bos taurus
Source: CORUM
Cell line: heart muscle
Purification: x-ray crystallography
Reference: PMID 12923572

F1F0 ATPase is the fifth complex in the respiratory chain.The mammalian complex V consists of 16 different subunits withalpha(3), beta(3), gamma, delta and epsilon comprising the F1 part and a, b, c, d, e, f, g, A6L,OSCP, and coupling factor 6 providing the F0 and stator.Also associated in the complex under some conditions is anintrinsic inhibitor protein IF1.

Subunits (6):
- ATP5F1B (ATP synthase F1 subunit beta): ATP synthase subunit beta, mitochondrial
- ATP5F1E (ATP synthase F1 subunit epsilon): ATP synthase subunit epsilon, mitochondrial
- ATP5F1D (ATP synthase F1 subunit delta): ATP synthase subunit delta, mitochondrial
- ATP5F1C (ATP synthase F1 subunit gamma): ATP synthase subunit gamma, mitochondrial
- ATP5F1A (ATP synthase F1 subunit alpha): ATP synthase subunit alpha, mitochondrial
- ATP5IF1 (ATP synthase inhibitory factor subunit 1): ATPase inhibitor, mitochondrial

Synonyms: Complex V (F1-ATPase-IF1 subunit); F1-ATP synthase (EC 3.6.3.14) - IF1 (inhibitor protein) complex, mitochondrial
Functions: aerobic respiration; ATP binding; mitochondrial inner membrane; ATP metabolic process
